MNXR104203: Galactose/N-acetylglucosamine 6-O-sulfotransferase, Golgi apparatus

Reaction: adenosine 3',5'-bisphosphate (MNXM1103458) + Keratan sulfate I biosynthesis, precursor 5 (MNXM11976) = 3'-phosphoadenylyl sulfate (MNXM1104555) + Keratan sulfate I biosynthesis, precursor 4 (MNXM11975)
Not balanced or not checked.
Compounds:
- adenosine 3',5'-bisphosphate (MNXM1103458; chebi:58343), C10H11N5O10P2, charge -4, SMILES NC1=NC=NC2=C1N=CN2[C@@H]1O[C@H](COP(=O)([O-])[O-])[C@@H](OP(=O)([O-])[O-])[C@H]1O
- Keratan sulfate I biosynthesis, precursor 5 (MNXM11976; biggM:ksi_pre5)
- 3'-phosphoadenylyl sulfate (MNXM1104555; chebi:58339), C10H11N5O13P2S, charge -4, SMILES NC1=NC=NC2=C1N=CN2[C@@H]1O[C@H](COP(=O)([O-])OS(=O)(=O)[O-])[C@@H](OP(=O)([O-])[O-])[C@H]1O
- Keratan sulfate I biosynthesis, precursor 4 (MNXM11975; biggM:ksi_pre4)

The same reaction in each source database:
- BiGG S6T4g (Galactose/N-acetylglucosamine 6-O-sulfotransferase, Golgi apparatus): H+ + Keratan sulfate I biosynthesis, precursor 5 + Adenosine 3',5'-bisphosphate = Keratan sulfate I biosynthesis, precursor 4 + 3'-Phosphoadenylyl sulfate
